Category: WD repeat EBI
Organism: Homo sapiens
Source: UniProt family, family

Members (3):
- TBL1X, TBL1XR1, TBL1Y